MNXR187149: ribonuclease [poly-(U)-specific]

Reaction: Poly-U-Tails (MNXM1100988) + H2O (WATER) = Oligonucleotides (MNXM741502)
Not balanced or not checked.
EC numbers: 3.1.26.9 (ribonuclease [poly-(U)-specific])

The same reaction in each source database:
- ModelSEED rxn46904: H2O + Poly-U-Tails = Oligonucleotides
